MNXR174231: 3.1.1.--RXN.c

Reaction: DIACYLGLYCEROL (MNXM1108365) + H2O (WATER) = Fatty-Acids (MNXM728578) + CPD-504 (MNXM733611)
Not balanced or not checked.
Compounds:
- DIACYLGLYCEROL (MNXM1108365; seedM:cpd26855), C5H6O5*2, charge 0, SMILES [*]C(=O)OCC(CO)OC([*])=O
- H2O (WATER; mnx:WATER), H2O, charge 0, SMILES [H]O[H]
- Fatty-Acids (MNXM728578; seedM:cpd27058), CHO2*, charge 0, SMILES [*]C(=O)O[H]
- CPD-504 (MNXM733611; seedM:cpd24552), C4H7O4*, charge 0, SMILES [*]C(=O)OCC(O)CO

The same reaction in each source database:
- ModelSEED rxn17773 (3.1.1.--RXN.c): H2O + DIACYLGLYCEROL = H+ + CPD-504 + Fatty-Acids
